A KEGG ortholog group

Reactions catalysed
Ergosterol + NADP+ <=> Ergosta-5,7,22,24(28)-tetraen-3beta-ol + NADPH + H+ (R05641)

Pathways
Steroid biosynthesis (map00100)
Metabolic pathways (map01100)
Biosynthesis of secondary metabolites (map01110)

Modules
Ergocalciferol biosynthesis, FPP => ergosterol/ergocalciferol (M00102)

Functional classification
Enzymes > 1. Oxidoreductases > 1.3  Acting on the CH-CH group of donors > 1.3.1  With NAD+ or NADP+ as acceptor > 1.3.1.71  Delta24(241)-sterol reductase

Name of this ortholog: Delta24(24(1))-sterol reductase
KEGG ortholog K00223
Symbol: ERG4
EC: 1.3.1.71

Genes in model organisms
Saccharomyces cerevisiae (budding yeast): ERG4
Schizosaccharomyces pombe (fission yeast): erg4

Cross-references
GO: 0000246

References
Zweytick D et al. Biochemical characterization and subcellular localization of the sterol C-24(28) reductase, erg4p, from the yeast saccharomyces cerevisiae. FEBS Lett 470:83-7 (2000) doi:10.1016/S0014-5793(00)01290-4
Iwaki T et al. Multiple functions of ergosterol in the fission yeast Schizosaccharomyces pombe. Microbiology (Reading) 154:830-841 (2008) doi:10.1099/mic.0.2007/011155-0
